A lipid-related gene of Macaca mulatta (LIPID MAPS Proteome Database).

Together, these records describe SCAP, SREBF chaperone (Macaca mulatta).